A human disease entry

Pathogens
Ehrlichia ewingii

The disease described above: Ehrlichia ewingii infection
KEGG disease H01142
Category: Bacterial infectious disease

Human ehrlichiosis is a recently recognized tick-borne infection. Ehrlichia ewingii has been identified as a cause of human disease in addition to formerly known pathogenic Ehrlichia species.

Classification
Genome-based classification of infectious diseases > Bacterial infections > Infections caused by alpha proteobacteria

Comment
Other diseases caused by Ehrlichia species include: Human granulocytic anaplasmosis (H01139), Sennetsu neorickettsiosis (H01140), and Human monocytic ehrlichiosis (H01141).

Cross-references
MeSH: D016873

References
Buller RS et al. Ehrlichia ewingii, a newly recognized agent of human ehrlichiosis. N Engl J Med 341:148-55 (1999) doi:10.1056/NEJM199907153410303
